Curated chemical-gene interactions, Comparative Toxicogenomics Database
Organism: Bos taurus

The compound results in increased expression of protein modified form:
- CASP3 (PMID 35033595)

Effects on cell and tissue processes:
- the compound results in decreased epithelial structure maintenance, in Bronchi, Respiratory Mucosa (PMID 35033595)
- the compound results in increased negative regulation of mitochondrial membrane potential, in Bronchi, Respiratory Mucosa (PMID 35033595)
- the compound results in increased positive regulation of reactive oxygen species biosynthetic process, in Bronchi, Respiratory Mucosa (PMID 35033595)
- the compound results in decreased tissue homeostasis, in Bronchi, Respiratory Mucosa (PMID 35033595)

Compound: Formaldehyde (MeSH D005557)
